Teicoplanin A2
KEGG compound C13781
Also called: Teichomycin A2

[Properties]
* Formula: C78H78Cl2N9O32R

[Comment]
* Generic compound
* Teicoplanin A2-1 (R = CO(CH2)2(CH)2(CH2)4CH3)
* Teicoplanin A2-2 (R = CO(CH2)6CH(CH3)2)
* Teicoplanin A2-3 (R = CO(CH2)8CH3)
* Teicoplanin A2-4 (R = CO(CH2)6CH(CH3)CH2CH3)
* Teicoplanin A2-5 (R = CO(CH2)7CH(CH3)2)

[Cross-references]
* CAS: 61036-64-4
* PubChem: 854026
* ChEBI: 34994
